DNA dC->dU-editing enzyme APOBEC-3G (gene APOBEC3G, UniProt Q9HC16, HMDBP11596, locus 22q13.1-q13.2); also called APOBEC-related cytidine deaminase, APOBEC-related protein 9, CEM-15, Deoxycytidine deaminase, APOBEC-related protein, ARCD, ARP-9, CEM15

Organism: Homo sapiens
EC: 3.5.4.38
Specific function: DNA deaminase (cytidine deaminase) that mediates a form of innate resistance to retroviral infections (at least to HIV-1 infection) by triggering G-to-A hypermutation in the newly synthesized viral DNA. The replacements C-to-U in the minus strand DNA of HIV-1 during reverse transcription, leads to G-to-A transitions in the plus strand. The inhibition of viral replication is either due to the degradation of the minus strand before its integration or to the lethality of the hypermutations. Modification of both DNA strands is not excluded. This antiviral activity is neutralized by the virion infectivity factor (VIF), that prevents the incorporation of APOBEC3G into progeny HIV-1 virions by both inhibiting its translation and/or by inducing its ubiquitination and subsequent degradation by the 26S proteasome. May also prevent the transposition of a subset of retroelements. Binds a variety of RNAs, but does not display detectable APOB, NF1 and NAT1 mRNA editing.

Associated metabolites:
Deoxycytidine; Water; Deoxyuridine; Ammonia

Gene Ontology:
Biological process: positive regulation of defense response to virus by host; viral reproduction; negative regulation of retroviral genome replication; base conversion or substitution editing; virus-host interaction; DNA cytosine deamination; defense response to virus; innate immune response; negative regulation of transposition
Cellular component: apolipoprotein B mRNA editing enzyme complex; cytosol; mitochondrion
Molecular function: cytidine deaminase activity; metal ion binding; RNA binding; protein homodimerization activity; zinc ion binding; deoxycytidine deaminase activity